TIP1, S-acyltransferase TIP1 (Arabidopsis thaliana)

Lipid-related gene in the LIPID MAPS Proteome Database (LMP011148). Gene ID 832157. UniProt Q52T38.

Synonyms: F5O24.240; F5O24_240; TIP GROWTH DEFECTIVE 1; TIP1
Catalytic Activity: Palmitoyl-CoA + [protein]-L-cysteine = [protein]-S-palmitoyl-L-cysteine + CoA.
Similarity: Belongs to the DHHC palmitoyltransferase family.
Similarity: Contains 1 DHHC-type zinc finger.
Similarity: Contains 7 ANK repeats.
Similarity: Contains DHHC-type zinc finger.
GO function: protein-cysteine S-palmitoyltransferase activity (IEA); zinc ion binding (IEA)
GO component: integral component of membrane (IEA)
Domains: Ankyrin repeat; Ankyrin repeat-containing domain; Zinc finger, DHHC-type, palmitoyltransferase